# UDP-2-acetamido-4-amino-2,4,6-trideoxy-alpha-D-galactose:2-oxoglutarate ligase (ADP-forming)
KEGG reaction R13401

[Equation]
ATP + UDP-2-acetamido-4-amino-2,4,6-trideoxy-D-galactose + 2-Oxoglutarate <=> ADP + Orthophosphate + UDP-yelosamine

[Compounds]
  ATP (C00002, C10H16N5O13P3)
  ADP (C00008, C10H15N5O10P2)
  Orthophosphate (C00009, H3PO4)
  2-Oxoglutarate (C00026, C5H6O5)
  UDP-2-acetamido-4-amino-2,4,6-trideoxy-D-galactose (C22575, C17H28N4O15P2)
  UDP-yelosamine (C22973, C22H32N4O19P2)

[Substrate-product pairs]
  2-Oxoglutarate / UDP-yelosamine (RC00090)
  UDP-2-acetamido-4-amino-2,4,6-trideoxy-D-galactose / UDP-yelosamine (RC00166)

[Pathways]
  Biosynthesis of various nucleotide sugars (map00541)
  Metabolic pathways (map01100)
  Biosynthesis of nucleotide sugars (map01250)

[Modules]
  UDP-yelosamine biosynthesis, UDP-GlcNAc => UDP-yelosamine (M01033)

[Enzymes]
  UDP-2-acetamido-4-amino-2,4,6-trideoxy-alpha-D-galactose---2-oxoglutarate ligase (EC 6.3.2.65)

[Orthologs]
  UDP-2-acetamido-4-amino-2,4,6-trideoxy-alpha-D-galactose:2-oxoglutarate ligase (pyl, K27969)
